Text mining of the figure suggests these Homo sapiens genes: PLP1, PTHLH, PRDX5, PDXP, AAT2, SOD1, SERPINA1

Caption: (A) The role of aspartate aminotransferase (AAT) in linking the citrate cycle with amino acid biosynthesis. Both AAT1 and AAT2 encode AAT in Saccharomyces cerevisiae. Its substrates are in bold. Other pathways are available for the interconversion of 2-oxoglutarate and glutamate. Adapted from pathway sce00250 (alanine, aspartate, and glutamate metabolism – S. cerevisiae) in the KEGG database (). For clarity, some links are not shown. (B) Views of the Aat2 homodimer (left) and active site (right), showing the cofactor pyridoxal-5′-phosphate (PLP, green) and the competitive inhibitor maleate (purple; PDB 1YAA ). The two active site residues targeted by site-directed mutagenesis are in bold.
Paper: Cytosolic aspartate aminotransferase moonlights as a ribosome-binding modulator of Gcn2 activity during oxidative stress. Robert A Crawford, et al. eLife. 2022;11:e73466. PMC9191892, SF7_1
Pathway figure: Non-catalytic AAT2 mutants are auxotrophic for aspartate and well expressed
